Organism: Aspergillus ustus 3.3904
Core enzymes: PT (DMATS), NRPS-like

Genes, in cluster order
- ucdA (HK57_00185; KIA75356.1; 947 aa, -): NRPS-like enzyme UcdA
- ucdB (HK57_00186; KIA75357.1; 306 aa, +): dehydrogenase UcdB
- ucdC (HK57_00187; KIA75358.1; 380 aa, -): methyltransferase UcdC
- ucdD (HK57_00188; KIA75359.1; 649 aa, +): FAD-dependent monooxygenase UcdD
- ucdE (HK57_00189; KIA75360.1; 457 aa, +): DMATS-type prenyltransferase UcdE
- ucdF (HK57_00190; KIA75361.1; 590 aa, +): FAD-linked oxidoreductase UcdF
- ucdG (HK57_00191; KIA75362.1; 417 aa, +): aminotransferase UcdG

References: PMID 37607357, doi:10.1021/acs.orglett.3c02234

The cluster makes uscandidusin A (FunBGCs FBGC00672).